Reaction: adenosine 3',5'-bisphosphate + Glucosinolate = 3'-phosphoadenylyl sulfate + desulfo-Glucosinolate
Not balanced or not checked.
Compounds:
- adenosine 3',5'-bisphosphate (MNXM1103458; chebi:58343), C10H11N5O10P2, charge -4, SMILES NC1=NC=NC2=C1N=CN2[C@@H]1O[C@H](COP(=O)([O-])[O-])[C@@H](OP(=O)([O-])[O-])[C@H]1O
- Glucosinolate (MNXM727156; keggC:C17260), C7H12NO9S2*, charge 0, SMILES [*]C(=NOS(=O)(=O)O)S[C@@H]1O[C@H](CO)[C@@H](O)[C@H](O)[C@H]1O
- 3'-phosphoadenylyl sulfate (MNXM1104555; chebi:58339), C10H11N5O13P2S, charge -4, SMILES NC1=NC=NC2=C1N=CN2[C@@H]1O[C@H](COP(=O)([O-])OS(=O)(=O)[O-])[C@@H](OP(=O)([O-])[O-])[C@H]1O
- desulfo-Glucosinolate (MNXM739882; chebi:80991), C7H12NO6S*, charge 0, SMILES [*]/C(=N/O)S[C@@H]1O[C@H](CO)[C@@H](O)[C@H](O)[C@H]1O

The same reaction in each source database:
- KEGG: desulfo-Glucosinolate + 3'-Phosphoadenylyl sulfate <=> Glucosinolate + Adenosine 3',5'-bisphosphate
- ModelSEED: 3-phosphoadenylylsulfate + Desulfoglucosinolate = Adenosine 3-5-bisphosphate + H+ + Glucosinolate

Names: 3'-phosphoadenylyl-sulfate:desulfoglucosinolate sulfotransferase; R08688; aliphatic desulfoglucosinolate sulfotransferase
EC numbers: 2.8.2.-; 2.8.2.38 (aliphatic desulfoglucosinolate sulfotransferase)
Source identifiers: KEGG R08688, ModelSEED rxn14281
MetaNetX MNXR112204
